Solute carrier family 22 member 7 (SLC22A7, UniProt Q9Y694)

Organism: Homo sapiens

Transport:
Aspirin: Extracellular Space => Cytoplasm (Active); transporter in Cell Membrane
Zidovudine: Extracellular Space => Cytoplasm (Active); transporter in Cell Membrane

Function:
Mediates sodium-independent multispecific organic anion transport. Transport of prostaglandin E2, prostaglandin F2, tetracycline, bumetanide, estrone sulfate, glutarate, dehydroepiandrosterone sulfate, allopurinol, 5-fluorouracil, paclitaxel, L-ascorbic acid, salicylate, ethotrexate, and alpha- ketoglutarate